androst-5-ene-3,17-dione = androst-4-ene-3,17-dione
Rhea reaction RHEA:43936

Participants:
- androst-5-ene-3,17-dione: CHEBI:83865; formula C19H26O2, charge 0; SMILES C[C@]12CCC(=O)CC1=CC[C@@H]1[C@@H]2CC[C@]2(C)C(=O)CC[C@@H]12
- androst-4-ene-3,17-dione: CHEBI:16422; formula C19H26O2, charge 0; SMILES C[C@]12CCC(=O)C=C1CC[C@@H]1[C@@H]2CC[C@]2(C)C(=O)CC[C@@H]12
Reaction SMILES (left to right): [H][C@@]12CC=C3CC(=O)CC[C@]3(C)[C@@]1([H])CC[C@]1(C)C(=O)CC[C@@]21[H]>>[H][C@@]12CCC3=CC(=O)CC[C@]3(C)[C@@]1([H])CC[C@]1(C)C(=O)CC[C@@]21[H]
Status: approved, chemically balanced.
Gene Ontology function: GO:0004769 steroid Delta-isomerase activity
Specific form of: a 3-oxo-Delta(5)-steroid = a 3-oxo-Delta(4)-steroid (RHEA:14709)

Enzymes curated in Swiss-Prot (22 proteins, 13 organisms):
- Homo sapiens (Human): GSTA1, Glutathione S-transferase A1 (P08263; physiological direction left-to-right; experimental; PMID:11152686); HSD3B1, 3 beta-hydroxysteroid dehydrogenase/Delta 5-->4-isomerase type 1 (P14060; experimental; PMID:1401999); HSD3B2, 3 beta-hydroxysteroid dehydrogenase/Delta 5-->4-isomerase type 2 (P26439; physiological direction left-to-right; experimental; PMID:25322271); GSTA3, Glutathione S-transferase A3 (Q16772; physiological direction left-to-right; experimental; PMID:11418619)
- Mycobacterium tuberculosis (strain ATCC 25618 / H37Rv): Rv1106c, 3 beta-hydroxysteroid dehydrogenase/Delta 5-->4-isomerase (P9WQP7; physiological direction left-to-right; experimental; PMID:17630785)
- Rattus norvegicus (Rat): Gsta1, Glutathione S-transferase alpha-1 (P00502; physiological direction left-to-right; by similarity); Gsta3, Glutathione S-transferase alpha-3 (P04904; physiological direction left-to-right; by similarity); Hsd3b1, 3 beta-hydroxysteroid dehydrogenase/Delta 5-->4-isomerase type 1 (P22071; experimental; PMID:1537836)
- Antechinus stuartii (Brown marsupial mouse): Glutathione S-transferase (P80894; physiological direction left-to-right; by similarity)
- Bos taurus (Bovine): GSTA1, Glutathione S-transferase A1 (Q28035; physiological direction left-to-right; by similarity)
- Cavia porcellus (Guinea pig): Glutathione S-transferase A (P81706; physiological direction left-to-right; by similarity)
- Gallus gallus (Chicken): Glutathione S-transferase (Q08392; physiological direction left-to-right; by similarity)
- Macaca mulatta (Rhesus macaque): HSD3B1, 3 beta-hydroxysteroid dehydrogenase/Delta 5-->4-isomerase type 1 (P27365; by similarity)
- Mesocricetus auratus (Golden hamster): HSD3B1, 3 beta-hydroxysteroid dehydrogenase/Delta 5-->4-isomerase type 1 (Q60555; by similarity); HSD3B2, 3 beta-hydroxysteroid dehydrogenase/Delta 5-->4-isomerase type 2 (Q64421; physiological direction left-to-right; by similarity)
- Mus musculus (Mouse): Gsta1, Glutathione S-transferase A1 (P13745; physiological direction left-to-right; by similarity); Hsd3b1, 3 beta-hydroxysteroid dehydrogenase/Delta 5-->4-isomerase type 1 (P24815; by similarity); Hsd3b2, 3 beta-hydroxysteroid dehydrogenase/Delta 5-->4-isomerase type 2 (P26149; physiological direction left-to-right; by similarity); Gsta3, Glutathione S-transferase A3 (P30115; physiological direction left-to-right; by similarity)
- Mycobacterium tuberculosis (strain CDC 1551 / Oshkosh): MT1137, 3 beta-hydroxysteroid dehydrogenase/Delta 5-->4-isomerase (P9WQP6; physiological direction left-to-right; by similarity)
- Oryctolagus cuniculus (Rabbit): Glutathione S-transferase alpha I (Q08863; physiological direction left-to-right; by similarity)
- Sus scrofa (Pig): Glutathione S-transferase alpha M14 (P51781; physiological direction left-to-right; by similarity)

Literature: PMID:11418619, PMID:25322271, PMID:11152686, PMID:15595823, PMID:17630785, PMID:1401999
